RHEA:11092: glycerol-3-phosphate dehydrogenase (NAD(+)) (part 4 of 4)

- Shewanella frigidimarina (strain NCIMB 400): gpsA, Glycerol-3-phosphate dehydrogenase [NAD(P)+] (Q07VX1; physiological direction right-to-left; by sequence model)
- Shewanella halifaxensis (strain HAW-EB4): gpsA, Glycerol-3-phosphate dehydrogenase [NAD(P)+] (B0TLE9; physiological direction right-to-left; by sequence model)
- Shewanella loihica (strain ATCC BAA-1088 / PV-4): gpsA, Glycerol-3-phosphate dehydrogenase [NAD(P)+] (A3QJM1; physiological direction right-to-left; by sequence model)
- Shewanella oneidensis (strain ATCC 700550 / JCM 31522 / CIP 106686 / LMG 19005 / NCIMB 14063 / MR-1): gpsA, Glycerol-3-phosphate dehydrogenase [NAD(P)+] (Q8EKN9; physiological direction right-to-left; by sequence model)
- Shewanella pealeana (strain ATCC 700345 / ANG-SQ1): gpsA, Glycerol-3-phosphate dehydrogenase [NAD(P)+] (A8HAD7; physiological direction right-to-left; by sequence model)
- Shewanella piezotolerans (strain WP3 / JCM 13877): gpsA, Glycerol-3-phosphate dehydrogenase [NAD(P)+] (B8CGT3; physiological direction right-to-left; by sequence model)
- Shewanella putrefaciens (strain CN-32 / ATCC BAA-453): gpsA, Glycerol-3-phosphate dehydrogenase [NAD(P)+] (A4Y1E6; physiological direction right-to-left; by sequence model)
- Shewanella sediminis (strain HAW-EB3): gpsA, Glycerol-3-phosphate dehydrogenase [NAD(P)+] (A8G1U6; physiological direction right-to-left; by sequence model)
- Shewanella sp. (strain ANA-3): gpsA, Glycerol-3-phosphate dehydrogenase [NAD(P)+] (A0KR80; physiological direction right-to-left; by sequence model)
- Shewanella sp. (strain MR-4): gpsA, Glycerol-3-phosphate dehydrogenase [NAD(P)+] (Q0HP88; physiological direction right-to-left; by sequence model)
- Shewanella sp. (strain MR-7): gpsA, Glycerol-3-phosphate dehydrogenase [NAD(P)+] (Q0I0Q3; physiological direction right-to-left; by sequence model)
- Shewanella sp. (strain W3-18-1): gpsA, Glycerol-3-phosphate dehydrogenase [NAD(P)+] (A1RQ92; physiological direction right-to-left; by sequence model)
- Shewanella woodyi (strain ATCC 51908 / MS32): gpsA, Glycerol-3-phosphate dehydrogenase [NAD(P)+] (B1KQ10; physiological direction right-to-left; by sequence model)
- Shigella boydii serotype 18 (strain CDC 3083-94 / BS512): gpsA, Glycerol-3-phosphate dehydrogenase [NAD(P)+] (B2U5C7; physiological direction right-to-left; by sequence model)
- Shigella boydii serotype 4 (strain Sb227): gpsA, Glycerol-3-phosphate dehydrogenase [NAD(P)+] (Q31V13; physiological direction right-to-left; by sequence model)
- Shigella dysenteriae serotype 1 (strain Sd197): gpsA, Glycerol-3-phosphate dehydrogenase [NAD(P)+] (Q329P6; physiological direction right-to-left; by sequence model)
- Shigella flexneri: gpsA, Glycerol-3-phosphate dehydrogenase [NAD(P)+] (P0A6T0; physiological direction right-to-left; by sequence model)
- Shigella flexneri serotype 5b (strain 8401): gpsA, Glycerol-3-phosphate dehydrogenase [NAD(P)+] (Q0SYD4; physiological direction right-to-left; by sequence model)
- Shigella sonnei (strain Ss046): gpsA, Glycerol-3-phosphate dehydrogenase [NAD(P)+] (Q3YVX3; physiological direction right-to-left; by sequence model)
- Shouchella clausii (strain KSM-K16) (Alkalihalobacillus clausii): gpsA, Glycerol-3-phosphate dehydrogenase [NAD(P)+] (Q5WGU2; physiological direction right-to-left; by sequence model)
- Sinorhizobium fredii (strain NBRC 101917 / NGR234): gpsA, Glycerol-3-phosphate dehydrogenase [NAD(P)+] (C3MAF3; physiological direction right-to-left; by sequence model)
- Sodalis glossinidius (strain morsitans): gpsA, Glycerol-3-phosphate dehydrogenase [NAD(P)+] (Q2NQW6; physiological direction right-to-left; by sequence model)
- Solidesulfovibrio magneticus (strain ATCC 700980 / DSM 13731 / RS-1) (Desulfovibrio magneticus): gpsA, Glycerol-3-phosphate dehydrogenase [NAD(P)+] (C4XLT6; physiological direction right-to-left; by sequence model)
- Sphingopyxis alaskensis (strain DSM 13593 / LMG 18877 / RB2256) (Sphingomonas alaskensis): gpsA1, Glycerol-3-phosphate dehydrogenase [NAD(P)+] 1 (Q1GP43; physiological direction right-to-left; by sequence model); gpsA2, Glycerol-3-phosphate dehydrogenase [NAD(P)+] 2 (Q1GWP9; physiological direction right-to-left; by sequence model)
- Staphylococcus aureus (strain COL): gpsA, Glycerol-3-phosphate dehydrogenase [NAD(P)+] (Q5HFU9; physiological direction right-to-left; by sequence model)
- Staphylococcus aureus (strain JH1): gpsA, Glycerol-3-phosphate dehydrogenase [NAD(P)+] (A6U1U2; physiological direction right-to-left; by sequence model)
- Staphylococcus aureus (strain JH9): gpsA, Glycerol-3-phosphate dehydrogenase [NAD(P)+] (A5IT02; physiological direction right-to-left; by sequence model)
- Staphylococcus aureus (strain MRSA252): gpsA, Glycerol-3-phosphate dehydrogenase [NAD(P)+] (Q6GGT7; physiological direction right-to-left; by sequence model)
- Staphylococcus aureus (strain MSSA476): gpsA, Glycerol-3-phosphate dehydrogenase [NAD(P)+] (Q6G989; physiological direction right-to-left; by sequence model)
- Staphylococcus aureus (strain MW2): gpsA, Glycerol-3-phosphate dehydrogenase [NAD(P)+] (Q8NWM9; physiological direction right-to-left; by sequence model)
- Staphylococcus aureus (strain Mu3 / ATCC 700698): gpsA, Glycerol-3-phosphate dehydrogenase [NAD(P)+] (A7X2I0; physiological direction right-to-left; by sequence model)
- Staphylococcus aureus (strain Mu50 / ATCC 700699): gpsA, Glycerol-3-phosphate dehydrogenase [NAD(P)+] (P64190; physiological direction right-to-left; by sequence model)
- Staphylococcus aureus (strain N315): gpsA, Glycerol-3-phosphate dehydrogenase [NAD(P)+] (P64191; physiological direction right-to-left; by sequence model)
- Staphylococcus aureus (strain NCTC 8325 / PS 47): gpsA, Glycerol-3-phosphate dehydrogenase [NAD(P)+] (Q2FYG1; physiological direction right-to-left; by sequence model)
- Staphylococcus aureus (strain Newman): gpsA, Glycerol-3-phosphate dehydrogenase [NAD(P)+] (A6QH23; physiological direction right-to-left; by sequence model)
- Staphylococcus aureus (strain USA300 / TCH1516): gpsA, Glycerol-3-phosphate dehydrogenase [NAD(P)+] (A8Z453; physiological direction right-to-left; by sequence model)
- Staphylococcus aureus (strain USA300): gpsA, Glycerol-3-phosphate dehydrogenase [NAD(P)+] (Q2FGW8; physiological direction right-to-left; by sequence model)
- Staphylococcus aureus (strain bovine RF122 / ET3-1): gpsA, Glycerol-3-phosphate dehydrogenase [NAD(P)+] (Q2YY82; physiological direction right-to-left; by sequence model)
- Staphylococcus carnosus (strain TM300): gpsA, Glycerol-3-phosphate dehydrogenase [NAD(P)+] (B9DNV8; physiological direction right-to-left; by sequence model)
- Staphylococcus epidermidis (strain ATCC 12228 / FDA PCI 1200): gpsA, Glycerol-3-phosphate dehydrogenase [NAD(P)+] (Q8CP63; physiological direction right-to-left; by sequence model)
- Staphylococcus epidermidis (strain ATCC 35984 / DSM 28319 / BCRC 17069 / CCUG 31568 / BM 3577 / RP62A): gpsA, Glycerol-3-phosphate dehydrogenase [NAD(P)+] (Q5HP71; physiological direction right-to-left; by sequence model)
- Staphylococcus haemolyticus (strain JCSC1435): gpsA, Glycerol-3-phosphate dehydrogenase [NAD(P)+] (Q4L6H9; physiological direction right-to-left; by sequence model)
- Staphylococcus saprophyticus subsp. saprophyticus (strain ATCC 15305 / DSM 20229 / NCIMB 8711 / NCTC 7292 / S-41): gpsA, Glycerol-3-phosphate dehydrogenase [NAD(P)+] (Q49XS8; physiological direction right-to-left; by sequence model)
- Stenotrophomonas maltophilia (strain K279a): gpsA, Glycerol-3-phosphate dehydrogenase [NAD(P)+] (B2FHD8; physiological direction right-to-left; by sequence model)
- Stenotrophomonas maltophilia (strain R551-3): gpsA, Glycerol-3-phosphate dehydrogenase [NAD(P)+] (B4SSF9; physiological direction right-to-left; by sequence model)
- Streptococcus agalactiae serotype III (strain NEM316): gpsA, Glycerol-3-phosphate dehydrogenase [NAD(P)+] (Q8E6W6; physiological direction right-to-left; by sequence model)
- Streptococcus agalactiae serotype Ia (strain ATCC 27591 / A909 / CDC SS700): gpsA, Glycerol-3-phosphate dehydrogenase [NAD(P)+] (Q3K2X7; physiological direction right-to-left; by sequence model)
- Streptococcus agalactiae serotype V (strain ATCC BAA-611 / 2603 V/R): gpsA, Glycerol-3-phosphate dehydrogenase [NAD(P)+] (Q8E1E8; physiological direction right-to-left; by sequence model)
- Streptococcus equi subsp. equi (strain 4047): gpsA, Glycerol-3-phosphate dehydrogenase [NAD(P)+] (C0M6I2; physiological direction right-to-left; by sequence model)
- Streptococcus equi subsp. zooepidemicus (strain H70): gpsA, Glycerol-3-phosphate dehydrogenase [NAD(P)+] (C0MFI2; physiological direction right-to-left; by sequence model)
- Streptococcus equi subsp. zooepidemicus (strain MGCS10565): gpsA, Glycerol-3-phosphate dehydrogenase [NAD(P)+] (B4U0Q8; physiological direction right-to-left; by sequence model)
- Streptococcus gordonii (strain Challis / ATCC 35105 / BCRC 15272 / CH1 / DL1 / V288): gpsA, Glycerol-3-phosphate dehydrogenase [NAD(P)+] (A8AUM5; physiological direction right-to-left; by sequence model)
- Streptococcus mutans serotype c (strain ATCC 700610 / UA159): gpsA, Glycerol-3-phosphate dehydrogenase [NAD(P)+] (Q93D83; physiological direction right-to-left; by sequence model)
- Streptococcus pneumoniae (strain 70585): gpsA, Glycerol-3-phosphate dehydrogenase [NAD(P)+] (C1CAR8; physiological direction right-to-left; by sequence model)
- Streptococcus pneumoniae (strain ATCC 700669 / Spain 23F-1): gpsA, Glycerol-3-phosphate dehydrogenase [NAD(P)+] (B8ZPL4; physiological direction right-to-left; by sequence model)
- Streptococcus pneumoniae (strain ATCC BAA-255 / R6): gpsA, Glycerol-3-phosphate dehydrogenase [NAD(P)+] (Q8DN59; physiological direction right-to-left; by sequence model)
- Streptococcus pneumoniae (strain CGSP14): gpsA, Glycerol-3-phosphate dehydrogenase [NAD(P)+] (B2IN10; physiological direction right-to-left; by sequence model)
- Streptococcus pneumoniae (strain Hungary19A-6): gpsA, Glycerol-3-phosphate dehydrogenase [NAD(P)+] (B1I9F8; physiological direction right-to-left; by sequence model)
- Streptococcus pneumoniae (strain JJA): gpsA, Glycerol-3-phosphate dehydrogenase [NAD(P)+] (C1CH20; physiological direction right-to-left; by sequence model)
- Streptococcus pneumoniae (strain P1031): gpsA, Glycerol-3-phosphate dehydrogenase [NAD(P)+] (C1CN37; physiological direction right-to-left; by sequence model)
- Streptococcus pneumoniae (strain Taiwan19F-14): gpsA, Glycerol-3-phosphate dehydrogenase [NAD(P)+] (C1CTZ5; physiological direction right-to-left; by sequence model)
- Streptococcus pneumoniae serotype 19F (strain G54): gpsA, Glycerol-3-phosphate dehydrogenase [NAD(P)+] (B5E399; physiological direction right-to-left; by sequence model)
- Streptococcus pneumoniae serotype 2 (strain D39 / NCTC 7466): gpsA, Glycerol-3-phosphate dehydrogenase [NAD(P)+] (Q04I82; physiological direction right-to-left; by sequence model)
- Streptococcus pneumoniae serotype 4 (strain ATCC BAA-334 / TIGR4): gpsA, Glycerol-3-phosphate dehydrogenase [NAD(P)+] (Q97NF1; physiological direction right-to-left; by sequence model)
- Streptococcus pyogenes serotype M1: gpsA, Glycerol-3-phosphate dehydrogenase [NAD(P)+] (P68887; physiological direction right-to-left; by sequence model)
- Streptococcus pyogenes serotype M12 (strain MGAS2096): gpsA, Glycerol-3-phosphate dehydrogenase [NAD(P)+] (Q1JDQ0; physiological direction right-to-left; by sequence model)
- Streptococcus pyogenes serotype M12 (strain MGAS9429): gpsA, Glycerol-3-phosphate dehydrogenase [NAD(P)+] (Q1JNL6; physiological direction right-to-left; by sequence model)
- Streptococcus pyogenes serotype M18 (strain MGAS8232): gpsA, Glycerol-3-phosphate dehydrogenase [NAD(P)+] (P68889; physiological direction right-to-left; by sequence model)
- Streptococcus pyogenes serotype M2 (strain MGAS10270): gpsA, Glycerol-3-phosphate dehydrogenase [NAD(P)+] (Q1JIR5; physiological direction right-to-left; by sequence model)
- Streptococcus pyogenes serotype M28 (strain MGAS6180): gpsA, Glycerol-3-phosphate dehydrogenase [NAD(P)+] (Q48VF4; physiological direction right-to-left; by sequence model)
- Streptococcus pyogenes serotype M3 (strain ATCC BAA-595 / MGAS315): gpsA, Glycerol-3-phosphate dehydrogenase [NAD(P)+] (P0DB22; physiological direction right-to-left; by sequence model)
- Streptococcus pyogenes serotype M3 (strain SSI-1): gpsA, Glycerol-3-phosphate dehydrogenase [NAD(P)+] (P0DB23; physiological direction right-to-left; by sequence model)
- Streptococcus pyogenes serotype M4 (strain MGAS10750): gpsA, Glycerol-3-phosphate dehydrogenase [NAD(P)+] (Q1J8M2; physiological direction right-to-left; by sequence model)
- Streptococcus pyogenes serotype M49 (strain NZ131): gpsA, Glycerol-3-phosphate dehydrogenase [NAD(P)+] (B5XJM4; physiological direction right-to-left; by sequence model)
- Streptococcus pyogenes serotype M5 (strain Manfredo): gpsA, Glycerol-3-phosphate dehydrogenase [NAD(P)+] (A2RCE5; physiological direction right-to-left; by sequence model)
- Streptococcus pyogenes serotype M6 (strain ATCC BAA-946 / MGAS10394): gpsA, Glycerol-3-phosphate dehydrogenase [NAD(P)+] (Q5XE03; physiological direction right-to-left; by sequence model)
- Streptococcus sanguinis (strain SK36): gpsA, Glycerol-3-phosphate dehydrogenase [NAD(P)+] (A3CQT0; physiological direction right-to-left; by sequence model)
- Streptococcus suis (strain 05ZYH33): gpsA, Glycerol-3-phosphate dehydrogenase [NAD(P)+] (A4VY17; physiological direction right-to-left; by sequence model)
- Streptococcus suis (strain 98HAH33): gpsA, Glycerol-3-phosphate dehydrogenase [NAD(P)+] (A4W4A9; physiological direction right-to-left; by sequence model)
- Streptococcus thermophilus (strain ATCC BAA-250 / LMG 18311): gpsA, Glycerol-3-phosphate dehydrogenase [NAD(P)+] (Q5M2J1; physiological direction right-to-left; by sequence model)
- Streptococcus thermophilus (strain ATCC BAA-491 / LMD-9): gpsA, Glycerol-3-phosphate dehydrogenase [NAD(P)+] (Q03IN5; physiological direction right-to-left; by sequence model)
- Streptococcus thermophilus (strain CNRZ 1066): gpsA, Glycerol-3-phosphate dehydrogenase [NAD(P)+] (Q5LXY7; physiological direction right-to-left; by sequence model)
- Streptococcus uberis (strain ATCC BAA-854 / 0140J): gpsA, Glycerol-3-phosphate dehydrogenase [NAD(P)+] (B9DVX9; physiological direction right-to-left; by sequence model)
- Streptomyces avermitilis (strain ATCC 31267 / DSM 46492 / JCM 5070 / NBRC 14893 / NCIMB 12804 / NRRL 8165 / MA-4680): gpsA, Glycerol-3-phosphate dehydrogenase [NAD(P)+] (Q82JS4; physiological direction right-to-left; by sequence model)
- Streptomyces coelicolor (strain ATCC BAA-471 / A3(2) / M145): gpsA, Glycerol-3-phosphate dehydrogenase [NAD(P)+] (Q9ZBS0; physiological direction right-to-left; by sequence model)
- Streptomyces griseus subsp. griseus (strain JCM 4626 / CBS 651.72 / NBRC 13350 / KCC S-0626 / ISP 5235): gpsA, Glycerol-3-phosphate dehydrogenase [NAD(P)+] (B1VYZ6; physiological direction right-to-left; by sequence model)
- Sulfurihydrogenibium sp. (strain YO3AOP1): gpsA, Glycerol-3-phosphate dehydrogenase [NAD(P)+] (B2V656; physiological direction right-to-left; by sequence model)
- Sulfurimonas denitrificans (strain ATCC 33889 / DSM 1251) (Thiomicrospira denitrificans (strain ATCC 33889 / DSM 1251)): gpsA, Glycerol-3-phosphate dehydrogenase [NAD(P)+] (Q30QX3; physiological direction right-to-left; by sequence model)
- Symbiobacterium thermophilum (strain DSM 24528 / JCM 14929 / IAM 14863 / T): gpsA, Glycerol-3-phosphate dehydrogenase [NAD(P)+] (Q67NS7; physiological direction right-to-left; by sequence model)
- Synechococcus elongatus (strain ATCC 33912 / PCC 7942 / FACHB-805) (Anacystis nidulans R2): gpsA, Glycerol-3-phosphate dehydrogenase [NAD(P)+] (Q935Z2; physiological direction right-to-left; by sequence model)
- Synechococcus sp. (strain JA-2-3B'a(2-13)) (Cyanobacteria bacterium Yellowstone B-Prime): gpsA, Glycerol-3-phosphate dehydrogenase [NAD(P)+] (Q2JPE4; physiological direction right-to-left; by sequence model)
- Synechococcus sp. (strain JA-3-3Ab) (Cyanobacteria bacterium Yellowstone A-Prime): gpsA, Glycerol-3-phosphate dehydrogenase [NAD(P)+] (Q2JX02; physiological direction right-to-left; by sequence model)
- Synechococcus sp. (strain RCC307): gpsA, Glycerol-3-phosphate dehydrogenase [NAD(P)+] (A5GTA8; physiological direction right-to-left; by sequence model)
- Synechocystis sp. (strain ATCC 27184 / PCC 6803 / Kazusa): gpsA, Glycerol-3-phosphate dehydrogenase [NAD(P)+] (P73033; physiological direction right-to-left; by sequence model)
- Syntrophobacter fumaroxidans (strain DSM 10017 / MPOB): gpsA, Glycerol-3-phosphate dehydrogenase [NAD(P)+] (A0LLR7; physiological direction right-to-left; by sequence model)
- Syntrophomonas wolfei subsp. wolfei (strain DSM 2245B / Goettingen): gpsA, Glycerol-3-phosphate dehydrogenase [NAD(P)+] (Q0AXC3; physiological direction right-to-left; by sequence model)
- Syntrophotalea carbinolica (strain DSM 2380 / NBRC 103641 / GraBd1) (Pelobacter carbinolicus): gpsA, Glycerol-3-phosphate dehydrogenase [NAD(P)+] (Q3A8M2; physiological direction right-to-left; by sequence model)
- Takifugu rubripes (Japanese pufferfish) (Fugu rubripes): gpd1, Glycerol-3-phosphate dehydrogenase [NAD(+)], cytoplasmic (O57656; physiological direction left-to-right; by similarity)
- Teredinibacter turnerae (strain ATCC 39867 / T7901): gpsA, Glycerol-3-phosphate dehydrogenase [NAD(P)+] (C5BL79; physiological direction right-to-left; by sequence model)
- Thermoanaerobacter pseudethanolicus (strain ATCC 33223 / 39E) (Clostridium thermohydrosulfuricum): gpsA, Glycerol-3-phosphate dehydrogenase [NAD(P)+] (B0K8N5; physiological direction right-to-left; by sequence model)
- Thermoanaerobacter sp. (strain X514): gpsA, Glycerol-3-phosphate dehydrogenase [NAD(P)+] (B0K3E2; physiological direction right-to-left; by sequence model)
- Thermobifida fusca (strain YX): gpsA, Glycerol-3-phosphate dehydrogenase [NAD(P)+] (Q47S98; physiological direction right-to-left; by sequence model)
- Thermosynechococcus vestitus (strain NIES-2133 / IAM M-273 / BP-1): gpsA, Glycerol-3-phosphate dehydrogenase [NAD(P)+] (Q8DH49; physiological direction right-to-left; by sequence model)
- Thermotoga sp. (strain RQ2): gpsA, Glycerol-3-phosphate dehydrogenase [NAD(P)+] (A0A0F6AK91; physiological direction right-to-left; by sequence model)
- Thermus thermophilus (strain ATCC 27634 / DSM 579 / HB8): gpsA, Glycerol-3-phosphate dehydrogenase [NAD(P)+] (Q5SHJ0; physiological direction right-to-left; by sequence model)
- Thermus thermophilus (strain ATCC BAA-163 / DSM 7039 / HB27): gpsA, Glycerol-3-phosphate dehydrogenase [NAD(P)+] (P61747; physiological direction right-to-left; by sequence model)
- Thioalkalivibrio sulfidiphilus (strain HL-EbGR7): gpsA, Glycerol-3-phosphate dehydrogenase [NAD(P)+] (B8GR94; physiological direction right-to-left; by sequence model)
- Thiobacillus denitrificans (strain ATCC 25259 / T1): gpsA, Glycerol-3-phosphate dehydrogenase [NAD(P)+] (Q3SG93; physiological direction right-to-left; by sequence model)
- Tolumonas auensis (strain DSM 9187 / NBRC 110442 / TA 4): gpsA, Glycerol-3-phosphate dehydrogenase [NAD(P)+] (C4LA09; physiological direction right-to-left; by sequence model)
- Treponema denticola (strain ATCC 35405 / DSM 14222 / CIP 103919 / JCM 8153 / KCTC 15104): gpsA, Glycerol-3-phosphate dehydrogenase [NAD(P)+] (P61748; physiological direction right-to-left; by sequence model)
- Treponema pallidum (strain DSM 117211 / Nichols): gpsA, Glycerol-3-phosphate dehydrogenase [NAD(P)+] (O83973; physiological direction right-to-left; by sequence model)
- Treponema pallidum subsp. pallidum (strain SS14): gpsA, Glycerol-3-phosphate dehydrogenase [NAD(P)+] (B2S4P6; physiological direction right-to-left; by sequence model)
- Trichlorobacter lovleyi (strain ATCC BAA-1151 / DSM 17278 / SZ) (Geobacter lovleyi): gpsA, Glycerol-3-phosphate dehydrogenase [NAD(P)+] (B3E9A1; physiological direction right-to-left; by sequence model)
- Trichoderma atroviride (Hypocrea atroviridis): gld1, Glycerol-3-phosphate dehydrogenase [NAD(+)] (Q6UGN0)
- Trichormus variabilis (strain ATCC 29413 / PCC 7937) (Anabaena variabilis): gpsA, Glycerol-3-phosphate dehydrogenase [NAD(P)+] (Q3MDZ9; physiological direction right-to-left; by sequence model)
- Tropheryma whipplei (strain TW08/27) (Whipple's bacillus): gpsA, Glycerol-3-phosphate dehydrogenase [NAD(P)+] (Q83I37; physiological direction right-to-left; by sequence model)
- Tropheryma whipplei (strain Twist) (Whipple's bacillus): gpsA, Glycerol-3-phosphate dehydrogenase [NAD(P)+] (Q83G27; physiological direction right-to-left; by sequence model)
- Trypanosoma brucei brucei: GPD, Glycerol-3-phosphate dehydrogenase [NAD(+)], glycosomal (P90593)
- Trypanosoma brucei rhodesiense: GPD, Glycerol-3-phosphate dehydrogenase [NAD(+)], glycosomal (Q26756)
- Variovorax paradoxus (strain S110): gpsA, Glycerol-3-phosphate dehydrogenase [NAD(P)+] (C5CWV5; physiological direction right-to-left; by sequence model)
- Verminephrobacter eiseniae (strain EF01-2): gpsA, Glycerol-3-phosphate dehydrogenase [NAD(P)+] (A1WDX8; physiological direction right-to-left; by sequence model)
- Vesicomyosocius okutanii subsp. Calyptogena okutanii (strain HA): gpsA, Glycerol-3-phosphate dehydrogenase [NAD(P)+] (A5CVT6; physiological direction right-to-left; by sequence model)
- Vibrio campbellii (strain ATCC BAA-1116): gpsA, Glycerol-3-phosphate dehydrogenase [NAD(P)+] (A7MX60; physiological direction right-to-left; by sequence model)
- Vibrio cholerae serotype O1 (strain ATCC 39315 / El Tor Inaba N16961): gpsA, Glycerol-3-phosphate dehydrogenase [NAD(P)+] (Q9KNT0; physiological direction right-to-left; by sequence model)
- Vibrio cholerae serotype O1 (strain ATCC 39541 / Classical Ogawa 395 / O395): gpsA, Glycerol-3-phosphate dehydrogenase [NAD(P)+] (A5F502; physiological direction right-to-left; by sequence model)
- Vibrio cholerae serotype O1 (strain M66-2): gpsA, Glycerol-3-phosphate dehydrogenase [NAD(P)+] (C3LRW2; physiological direction right-to-left; by sequence model)
- Vibrio parahaemolyticus serotype O3:K6 (strain RIMD 2210633): gpsA, Glycerol-3-phosphate dehydrogenase [NAD(P)+] (Q87KZ2; physiological direction right-to-left; by sequence model)
- Vibrio vulnificus (strain CMCP6): gpsA, Glycerol-3-phosphate dehydrogenase [NAD(P)+] (Q8DCW4; physiological direction right-to-left; by sequence model)
- Vibrio vulnificus (strain YJ016): gpsA, Glycerol-3-phosphate dehydrogenase [NAD(P)+] (Q7MGY7; physiological direction right-to-left; by sequence model)
- Wigglesworthia glossinidia brevipalpis: gpsA, Glycerol-3-phosphate dehydrogenase [NAD(P)+] (Q8D216; physiological direction right-to-left; by sequence model)
- Williopsis jadinii (Torula yeast) (Cyberlindnera jadinii): gpd2, Glycerol-3-phosphate dehydrogenase [NAD(+)] 2 (Q6ZYA7); gpd1, Glycerol-3-phosphate dehydrogenase [NAD(+)] 1 (Q6ZZF4)
- Wolbachia pipientis subsp. Culex pipiens (strain wPip): gpsA, Glycerol-3-phosphate dehydrogenase [NAD(P)+] (B3CLC5; physiological direction right-to-left; by sequence model)
- Wolbachia pipientis wMel: gpsA, Glycerol-3-phosphate dehydrogenase [NAD(P)+] (P61749; physiological direction right-to-left; by sequence model)
- Wolbachia sp. subsp. Brugia malayi (strain TRS): gpsA, Glycerol-3-phosphate dehydrogenase [NAD(P)+] (Q5GS39; physiological direction right-to-left; by sequence model)
- Wolbachia sp. subsp. Drosophila simulans (strain wRi): gpsA, Glycerol-3-phosphate dehydrogenase [NAD(P)+] (C0R3K2; physiological direction right-to-left; by sequence model)
- Wolinella succinogenes (strain ATCC 29543 / DSM 1740 / CCUG 13145 / JCM 31913 / LMG 7466 / NCTC 11488 / FDC 602W) (Vibrio succinogenes): gpsA, Glycerol-3-phosphate dehydrogenase [NAD(P)+] (Q7M7Y3; physiological direction right-to-left; by sequence model)
- Xanthomonas campestris pv. campestris (strain 8004): gpsA, Glycerol-3-phosphate dehydrogenase [NAD(P)+] (Q4V072; physiological direction right-to-left; by sequence model)
- Xanthomonas campestris pv. campestris (strain ATCC 33913 / DSM 3586 / NCPPB 528 / LMG 568 / P 25): gpsA, Glycerol-3-phosphate dehydrogenase [NAD(P)+] (Q8PDY0; physiological direction right-to-left; by sequence model)
- Xanthomonas campestris pv. campestris (strain B100): gpsA, Glycerol-3-phosphate dehydrogenase [NAD(P)+] (B0RLW9; physiological direction right-to-left; by sequence model)
- Xanthomonas citri pv. citri (strain 306): gpsA, Glycerol-3-phosphate dehydrogenase [NAD(P)+] (Q8PQU9; physiological direction right-to-left; by sequence model)
- Xanthomonas euvesicatoria pv. vesicatoria (strain 85-10) (Xanthomonas campestris pv. vesicatoria): gpsA, Glycerol-3-phosphate dehydrogenase [NAD(P)+] (Q3BZ75; physiological direction right-to-left; by sequence model)
- Xanthomonas oryzae pv. oryzae (strain KACC10331 / KXO85): gpsA, Glycerol-3-phosphate dehydrogenase [NAD(P)+] (Q5GV21; physiological direction right-to-left; by sequence model)
- Xanthomonas oryzae pv. oryzae (strain MAFF 311018): gpsA, Glycerol-3-phosphate dehydrogenase [NAD(P)+] (Q2NYA5; physiological direction right-to-left; by sequence model)
- Xenopus laevis (African clawed frog): gpd1l, Glycerol-3-phosphate dehydrogenase 1-like protein (Q801R8; physiological direction left-to-right; by similarity)
- Xenopus tropicalis (Western clawed frog) (Silurana tropicalis): gpd1l, Glycerol-3-phosphate dehydrogenase 1-like protein (Q6P824; physiological direction left-to-right; by similarity)
- Xylella fastidiosa (strain 9a5c): gpsA, Glycerol-3-phosphate dehydrogenase [NAD(P)+] (Q9PCH7; physiological direction right-to-left; by sequence model)
- Xylella fastidiosa (strain M12): gpsA, Glycerol-3-phosphate dehydrogenase [NAD(P)+] (B0U2T8; physiological direction right-to-left; by sequence model)
- Xylella fastidiosa (strain M23): gpsA, Glycerol-3-phosphate dehydrogenase [NAD(P)+] (B2I5B4; physiological direction right-to-left; by sequence model)
- Xylella fastidiosa (strain Temecula1 / ATCC 700964): gpsA, Glycerol-3-phosphate dehydrogenase [NAD(P)+] (Q87CK3; physiological direction right-to-left; by sequence model)
- Yarrowia lipolytica (strain CLIB 122 / E 150) (Yeast) (Candida lipolytica): GPD1, Glycerol-3-phosphate dehydrogenase [NAD(+)] 1 (Q9UVF4)
- Yersinia enterocolitica serotype O:8 / biotype 1B (strain NCTC 13174 / 8081): gpsA, Glycerol-3-phosphate dehydrogenase [NAD(P)+] (A1JHY5; physiological direction right-to-left; by sequence model)
- Yersinia pestis: gpsA, Glycerol-3-phosphate dehydrogenase [NAD(P)+] (Q8ZJM6; physiological direction right-to-left; by sequence model)
- Yersinia pestis (strain Pestoides F): gpsA, Glycerol-3-phosphate dehydrogenase [NAD(P)+] (A4TSB8; physiological direction right-to-left; by sequence model)
- Yersinia pestis bv. Antiqua (strain Angola): gpsA, Glycerol-3-phosphate dehydrogenase [NAD(P)+] (A9R691; physiological direction right-to-left; by sequence model)
- Yersinia pestis bv. Antiqua (strain Antiqua): gpsA, Glycerol-3-phosphate dehydrogenase [NAD(P)+] (Q1C286; physiological direction right-to-left; by sequence model)
- Yersinia pestis bv. Antiqua (strain Nepal516): gpsA, Glycerol-3-phosphate dehydrogenase [NAD(P)+] (Q1CD21; physiological direction right-to-left; by sequence model)
- Yersinia pseudotuberculosis serotype I (strain IP32953): gpsA, Glycerol-3-phosphate dehydrogenase [NAD(P)+] (Q66GB8; physiological direction right-to-left; by sequence model)
- Yersinia pseudotuberculosis serotype IB (strain PB1/+): gpsA, Glycerol-3-phosphate dehydrogenase [NAD(P)+] (B2JYQ1; physiological direction right-to-left; by sequence model)
- Yersinia pseudotuberculosis serotype O:1b (strain IP 31758): gpsA, Glycerol-3-phosphate dehydrogenase [NAD(P)+] (A7FCV2; physiological direction right-to-left; by sequence model)
- Yersinia pseudotuberculosis serotype O:3 (strain YPIII): gpsA, Glycerol-3-phosphate dehydrogenase [NAD(P)+] (B1JQV5; physiological direction right-to-left; by sequence model)
- Zygosaccharomyces rouxii (Yeast) (Saccharomyces rouxii): GPD2, Glycerol-3-phosphate dehydrogenase [NAD(+)] 2 (Q9HGY1); GPD1, Glycerol-3-phosphate dehydrogenase [NAD(+)] 1 (Q9HGY2)
- Zymomonas mobilis subsp. mobilis (strain ATCC 31821 / ZM4 / CP4): gpsA, Glycerol-3-phosphate dehydrogenase [NAD(P)+] (Q5NL81; physiological direction right-to-left; by sequence model)

Literature: PMID:15557260, PMID:22645576, PMID:4307630, PMID:1499720, PMID:15044700, PMID:7772607, PMID:14729910, PMID:16460752
